UDP-α-D-galacturonate biosynthesis I (from UDP-D-glucuronate)

Organisms with evidence: Arabidopsis thaliana, Streptococcus pneumoniae
Source: MetaCyc

Steps:
1. UDP-α-D-glucuronate <=> UDP-α-D-galacturonate (EC 5.1.3.6; UDP-GLUCURONATE-4-EPIMERASE-RXN)
   enzyme: UDP-D-glucuronic acid 4-epimerase [Arabidopsis thaliana], encoded by GAE4 (At2g45310); inhibited by potassium chloride, UDP, sodium chloride, UDP-α-D-xylose, UDP-L-arabinose
   enzyme: UDP-glucuronate 4-epimerase [Streptococcus pneumoniae], encoded by gla (P96481); cofactors: NAD+; inhibited by UDP-α-D-xylose, UDP-α-D-galactose, UDP-α-D-glucose, UTP, UDP

Genes (2): GAE4, gla

Identifier: PWY-4861
Synonyms: UDP-α-D-galacturonate biosynthesis I (from UDP-D-glucuronate); UDP-galacturonic acid biosynthesis; UDP-GalA biosynthesis; UDP-D-galacturonate biosynthesis I (from UDP-D-glucuronate)
Pathway class: UDP-sugar Biosynthesis
Part of: UDP-sugars interconversion; superpathway of UDP-glucose-derived O-antigen building blocks biosynthesis
Expected taxonomic range: Bacteria; Embryophyta
